MIR4653 (Homo sapiens): relations recorded in Comparative Toxicogenomics Database

MIR4653 is affected by chromium(6+) [PMID 35101437]; sodium arsenite [PMID 34032870].